# uncharacterized protein
KEGG ortholog K09957

Functional classification:
* KEGG Orthology (KO) > Not Included in Pathway or Brite > Poorly characterized > Function unknown

Genes in model organisms:
* Mycobacterium tuberculosis H37Rv: Rv3755c
* Pseudomonas aeruginosa PAO1: PA1994

Cross-references:
* COG: COG3554
